Minimal network model of cancer metabolism
Computational modeling of cancer cell metabolism along the catabolic-anabolic axes. Javier Villela-Castrejon, et al. NPJ Syst Biol Appl. 2025;11(NA). PMC12065808, F2

AMPK, HIF-1, and Myc serve as the master regulators of cancer metabolism and regulate both catabolic processes (glycolysis, glucose oxidation, glutamine oxidation, and fatty acid oxidation) and anabolic processes. The intracellular glucose can be used for glycolysis, glucose oxidation, and anabolic processes. The intracellular fatty acids can be used for oxidation and anabolic processes. The intracellular glutamine can be metabolized via glutamine oxidation, synthesis of glutathione (GSH), or reductive carboxylation. The metabolites generated in the metabolic pathways, mtROS, noxROS acetyl-CoA, and ATP, can in turn regulate AMPK and HIF-1. The black arrows/bar-headed arrows represent excitatory/inhibitory regulatory links. The purple dotted lines represent metabolic pathways. The magenta arrows represent the distribution of glucose, fatty acid, and glutamine into different metabolic pathways. The magenta dashed lines represent fatty acid biosynthesis from glucose or glutamine

Candidate Homo sapiens genes, from OCR of the figure and alias matching: SETD2, PRKAA1, PRKAA2, PRKAB1, PRKAB2, PRKAG1, PRKAG2, PRKAG3, MYC, ATP8A2
